Air Pollutants (part 10 of 49)
Mus musculus, Comparative Toxicogenomics Database, MeSH D000393

- [Air Pollutants results in increased abundance of [Ozone co-treated with Soot]] which affects the expression of COL3A1 mRNA (PMID 34911549)
- [Air Pollutants results in increased abundance of Ozone] which results in increased expression of COL3A1 mRNA (PMID 34911549)
- [Air Pollutants results in increased abundance of Particulate Matter] which results in increased expression of COL3A1 protein (PMID 39979029)
- [Air Pollutants results in increased abundance of Ozone] which results in increased expression of COL4A1 mRNA (PMID 34911549)
- [Air Pollutants results in increased abundance of Particulate Matter] which results in increased expression of COL4A1 mRNA (PMID 29883952, 32579111)
- [Air Pollutants results in increased abundance of Particulate Matter] which results in increased expression of COL4A2 mRNA (PMID 32579111)
- [Air Pollutants results in increased abundance of [Ozone co-treated with Soot]] which results in increased expression of COL5A1 mRNA (PMID 34911549)
- [Air Pollutants results in increased abundance of Ozone] which results in increased expression of COL5A1 mRNA (PMID 34911549)
- [Air Pollutants results in increased abundance of Particulate Matter] which results in increased expression of COL5A1 mRNA (PMID 32579111)
- [Air Pollutants results in increased abundance of [Ozone co-treated with Soot]] which results in increased expression of COL5A2 mRNA (PMID 34911549)
- [Air Pollutants results in increased abundance of Ozone] which results in increased expression of COL5A2 mRNA (PMID 34911549)
- [Air Pollutants results in increased abundance of Particulate Matter] which results in increased expression of COL5A2 mRNA (PMID 34356074)
- [Air Pollutants results in increased abundance of [Ozone co-treated with Soot]] which results in increased expression of COL5A3 mRNA (PMID 34911549)
- [Air Pollutants results in increased abundance of Particulate Matter] which results in increased expression of COL6A1 mRNA (PMID 32579111)
- [Air Pollutants results in increased abundance of Particulate Matter] which results in increased expression of COL6A2 mRNA (PMID 32579111)
- [Air Pollutants results in increased abundance of Particulate Matter] which affects the expression of COL6A3 mRNA (PMID 32636363)
- [Air Pollutants results in increased abundance of [Ozone co-treated with Soot]] which results in decreased expression of COL8A2 mRNA (PMID 34911549)
- [Air Pollutants results in increased abundance of Particulate Matter] which results in decreased expression of COL8A2 mRNA (PMID 29883952)
- [Air Pollutants results in increased abundance of Ozone] which results in decreased expression of COLEC10 mRNA (PMID 27106289)
- [Air Pollutants results in increased abundance of [Ozone co-treated with Soot]] which results in decreased expression of COLEC12 mRNA (PMID 34911549)
- [Air Pollutants results in increased abundance of Ozone] which results in increased expression of COLGALT1 mRNA (PMID 34911549)
- [Air Pollutants results in increased abundance of [Ozone co-treated with Soot]] which results in decreased expression of COLGALT2 mRNA (PMID 34911549)
- [Air Pollutants results in increased abundance of [Ozone co-treated with Soot]] which results in decreased expression of COLQ mRNA (PMID 34911549)
- [Air Pollutants results in increased abundance of Ozone] which results in decreased expression of COLQ mRNA (PMID 34911549)
- [Air Pollutants results in increased abundance of [Ozone co-treated with Soot]] which results in increased expression of COMMD1 mRNA (PMID 34911549)
- [Air Pollutants results in increased abundance of Soot] which results in decreased expression of COMMD4 mRNA (PMID 34911549)
- [Air Pollutants results in increased abundance of Particulate Matter] which results in increased expression of COMMD6 mRNA (PMID 32579111)
- [Air Pollutants results in increased abundance of Particulate Matter] which results in increased expression of COMMD8 mRNA (PMID 32579111)
- [Air Pollutants results in increased abundance of [Ozone co-treated with Soot]] which results in increased expression of COPRS mRNA (PMID 34911549)
- [Air Pollutants results in increased abundance of Particulate Matter] which results in increased expression of COPS2 mRNA (PMID 32579111)
- [Air Pollutants results in increased abundance of Particulate Matter] which results in increased expression of COPS3 mRNA (PMID 32579111)
- [Air Pollutants results in increased abundance of Particulate Matter] which results in increased expression of COPS4 mRNA (PMID 32579111)
- [Air Pollutants results in increased abundance of [Ozone co-treated with Soot]] which results in increased expression of COPS5 mRNA (PMID 34911549)
- [Air Pollutants results in increased abundance of Particulate Matter] which results in increased expression of COPS5 mRNA (PMID 32579111)
- [Air Pollutants results in increased abundance of [Ozone co-treated with Soot]] which results in increased expression of COQ3 mRNA (PMID 34911549)
- [Air Pollutants results in increased abundance of [Ozone co-treated with Soot]] which results in increased expression of COQ7 mRNA (PMID 34911549)
- [Air Pollutants results in increased abundance of Ozone] which results in increased expression of COQ7 mRNA (PMID 34911549)
- [Air Pollutants results in increased abundance of [Ozone co-treated with Soot]] which results in decreased expression of CORO1A mRNA (PMID 34911549)
- [Air Pollutants results in increased abundance of Ozone] which results in decreased expression of CORO1A mRNA (PMID 34911549)
- [Air Pollutants results in increased abundance of Particulate Matter] which results in decreased expression of CORO1A mRNA (PMID 29883952)
- [Air Pollutants results in increased abundance of Ozone] which results in increased expression of CORO2A mRNA (PMID 34911549)
- [Air Pollutants results in increased abundance of Particulate Matter] which results in increased expression of CORO2A mRNA (PMID 32579111)
- [Air Pollutants results in increased abundance of Particulate Matter] which results in increased expression of CORO2B mRNA (PMID 32579111)
- [Air Pollutants results in increased abundance of Particulate Matter] which results in increased expression of CORO7 mRNA (PMID 32579111)
- [Air Pollutants results in increased abundance of [Ozone co-treated with Soot]] which results in increased expression of COTL1 mRNA (PMID 34911549)
- [Air Pollutants results in increased abundance of Particulate Matter] which results in increased expression of COX2 mRNA (PMID 34416640)
- [Air Pollutants results in increased abundance of Particulate Matter] which results in increased expression of COX3 mRNA (PMID 34416640)
- [Air Pollutants results in increased abundance of [Ozone co-treated with Soot]] which results in decreased expression of COX4I2 mRNA (PMID 34911549)
- [Air Pollutants results in increased abundance of Ozone] which results in decreased expression of COX4I2 mRNA (PMID 34911549)
- [Air Pollutants results in increased abundance of [Ozone co-treated with Soot]] which results in increased expression of COX5A mRNA (PMID 34911549)
- [Air Pollutants results in increased abundance of [Ozone co-treated with Soot]] which results in increased expression of COX5B mRNA (PMID 34911549)
- [Air Pollutants results in increased abundance of Particulate Matter] which results in increased expression of COX6A2 mRNA (PMID 32780721)
- [Air Pollutants results in increased abundance of [Ozone co-treated with Soot]] which results in increased expression of COX6B2 mRNA (PMID 34911549)
- [Air Pollutants results in increased abundance of Particulate Matter] which results in increased expression of COX7C-PS1 mRNA (PMID 32579111)
- [Air Pollutants results in increased abundance of [Ozone co-treated with Soot]] which results in decreased expression of COX8B mRNA (PMID 34911549)
- [Air Pollutants results in increased abundance of [Ozone co-treated with Soot]] which results in increased expression of CP mRNA (PMID 34911549)
- [Air Pollutants results in increased abundance of Ozone] which results in increased expression of CP mRNA (PMID 34911549)
- [Air Pollutants results in increased abundance of [Ozone co-treated with Soot]] which results in decreased expression of CPA3 mRNA (PMID 34911549)
- [Air Pollutants results in increased abundance of Ozone] which results in decreased expression of CPE mRNA (PMID 34911549)
- [TNFRSF1B co-treated with CPE] promotes the reaction [[Air Pollutants results in increased abundance of Ozone] which results in increased expression of IL23A mRNA] (PMID 24823369)
- [Air Pollutants results in increased abundance of Particulate Matter] which results in increased expression of CPEB1 mRNA (PMID 30682754)
- [Air Pollutants results in increased abundance of Ozone] which results in increased expression of CPEB3 mRNA (PMID 34911549)
- [Air Pollutants results in increased abundance of [Ozone co-treated with Soot]] which results in decreased expression of CPED1 mRNA (PMID 34911549)
- [Air Pollutants results in increased abundance of Particulate Matter] which results in increased expression of CPLX2 mRNA (PMID 32579111)
- [Air Pollutants results in increased abundance of [Ozone co-treated with Soot]] which results in decreased expression of CPM mRNA (PMID 34911549)
- [Air Pollutants results in increased abundance of Particulate Matter] which results in increased expression of CPM mRNA (PMID 29883952)
- [Air Pollutants results in increased abundance of Ozone] which results in increased expression of CPNE2 mRNA (PMID 34911549)
- [Air Pollutants results in increased abundance of Soot] which results in increased expression of CPNE2 mRNA (PMID 34911549)
- [Air Pollutants results in increased abundance of Ozone] which results in decreased expression of CPNE4 mRNA (PMID 27106289)
- [Air Pollutants results in increased abundance of Particulate Matter] which results in increased expression of CPNE5 mRNA (PMID 32579111)
- [Air Pollutants results in increased abundance of Particulate Matter] which results in increased expression of CPNE6 mRNA (PMID 32579111)
- [Air Pollutants results in increased abundance of Particulate Matter] which results in decreased expression of CPSF4L mRNA (PMID 32579111)
- [Air Pollutants results in increased abundance of Particulate Matter] which results in decreased expression of CPT1A mRNA (PMID 33241196)
- [Air Pollutants results in increased abundance of Particulate Matter] which results in increased expression of CPT1C mRNA (PMID 32579111)
- [Air Pollutants results in increased abundance of [Ozone co-treated with Soot]] which results in increased expression of CPT2 mRNA (PMID 34911549)
- [Air Pollutants results in increased abundance of [Ozone co-treated with Soot]] which results in increased expression of CPXM1 mRNA (PMID 34911549)
- [Air Pollutants results in increased abundance of Particulate Matter] which results in decreased expression of CPXM1 mRNA (PMID 34356074)
- [Air Pollutants results in increased abundance of [Ozone co-treated with Soot]] which results in increased expression of CPXM2 mRNA (PMID 34911549)
- [Air Pollutants results in increased abundance of Particulate Matter] which results in decreased expression of CPXM2 mRNA (PMID 29883952)
- [Air Pollutants results in increased abundance of [Ozone co-treated with Soot]] which results in decreased expression of CR2 mRNA (PMID 34911549)
- [Air Pollutants results in increased abundance of Ozone] which results in decreased expression of CR2 mRNA (PMID 34911549)
- [Air Pollutants results in increased abundance of [Ozone co-treated with Soot]] which results in increased expression of CRACDL mRNA (PMID 34911549)
- [Air Pollutants results in increased abundance of Particulate Matter] which results in increased expression of CRACDL mRNA (PMID 32579111)
- [Air Pollutants results in increased abundance of [Ozone co-treated with Soot]] which results in decreased expression of CRACR2B mRNA (PMID 34911549)
- [Air Pollutants results in increased abundance of Ozone] which results in decreased expression of CRACR2B mRNA (PMID 34911549)
- [Air Pollutants results in increased abundance of Particulate Matter] which results in decreased expression of CRACR2B mRNA (PMID 29883952)
- [Air Pollutants results in increased abundance of [Ozone co-treated with Soot]] which results in increased expression of CRADD mRNA (PMID 34911549)
- [Air Pollutants results in increased abundance of Ozone] which results in increased expression of CRADD mRNA (PMID 34911549)
- [Air Pollutants results in increased abundance of Particulate Matter] which results in increased expression of CRB2 mRNA (PMID 29883952)
- [Air Pollutants results in increased abundance of [Ozone co-treated with Soot]] which results in increased expression of CRB3 mRNA (PMID 34911549)
- [Air Pollutants results in increased abundance of Particulate Matter] which results in decreased expression of CREB1 protein modified form (PMID 35608139)
- Tetradecanoylphorbol Acetate inhibits the reaction [[Air Pollutants results in increased abundance of Particulate Matter] which results in decreased expression of CREB1 protein modified form] (PMID 35608139)
- [Air Pollutants results in increased abundance of Ozone] which results in increased expression of CREBBP mRNA (PMID 27106289)
- [Air Pollutants results in increased abundance of Particulate Matter] which results in increased expression of CREBBP mRNA (PMID 32579111)
- [Air Pollutants results in increased abundance of [Ozone co-treated with Soot]] which results in decreased expression of CREBL2 mRNA (PMID 34911549)
- [Air Pollutants results in increased abundance of [Ozone co-treated with Soot]] which results in decreased expression of CREBRF mRNA (PMID 34911549)
- [Air Pollutants results in increased abundance of [Ozone co-treated with Soot]] which results in increased expression of CREG2 mRNA (PMID 34911549)
- [Air Pollutants results in increased abundance of Ozone] which results in increased expression of CREG2 mRNA (PMID 34911549)
- [Air Pollutants results in increased abundance of [Ozone co-treated with Soot]] which results in decreased expression of CREM mRNA (PMID 34911549)
- [Air Pollutants results in increased abundance of Ozone] which results in decreased expression of CREM mRNA (PMID 34911549)
- [Air Pollutants results in increased abundance of Particulate Matter] which results in increased expression of CRH mRNA (PMID 32579111)
- [Air Pollutants results in increased abundance of [Ozone co-treated with Soot]] which results in decreased expression of CRIM1 mRNA (PMID 34911549)
- [Air Pollutants results in increased abundance of Ozone] which results in decreased expression of CRIM1 mRNA (PMID 34911549)
- [Air Pollutants results in increased abundance of Ozone] which results in decreased expression of CRIP1 mRNA (PMID 34911549)
- [Air Pollutants results in increased abundance of Particulate Matter] which results in decreased expression of CRIP1 mRNA (PMID 36008994)
- [Air Pollutants results in increased abundance of [Ozone co-treated with Soot]] which results in decreased expression of CRISPLD2 mRNA (PMID 34911549)
- [Air Pollutants results in increased abundance of Ozone] which results in decreased expression of CRISPLD2 mRNA (PMID 34911549)
- [Air Pollutants results in increased abundance of [Ozone co-treated with Soot]] which results in increased expression of CRLF1 mRNA (PMID 34911549)
- [Air Pollutants results in increased abundance of Ozone] which results in increased expression of CRLF1 mRNA (PMID 34911549)
- [Air Pollutants results in increased abundance of [Ozone co-treated with Soot]] which results in decreased expression of CRLF3 mRNA (PMID 34911549)
- [Air Pollutants results in increased abundance of Ozone] which results in decreased expression of CRLS1 mRNA (PMID 27106289)
- [Air Pollutants results in increased abundance of Particulate Matter] which results in increased expression of CRLS1 mRNA (PMID 32579111)
- [Air Pollutants results in increased abundance of Particulate Matter] which results in increased expression of CRMP1 mRNA (PMID 32579111)
- [Air Pollutants results in increased abundance of Particulate Matter] which results in increased expression of CROCC mRNA (PMID 32579111)
- [Air Pollutants results in increased abundance of [Ozone co-treated with Soot]] which results in increased expression of CROCC2 mRNA (PMID 34911549)
- [Air Pollutants results in increased abundance of Ozone] which results in increased expression of CROCC2 mRNA (PMID 34911549)
- [Air Pollutants results in increased abundance of Particulate Matter] which results in increased expression of CRTC1 mRNA (PMID 32579111)
- [Air Pollutants results in increased abundance of [Ozone co-treated with Soot]] which results in increased expression of CRY1 mRNA (PMID 34911549)
- [Air Pollutants results in increased abundance of Ozone] which results in increased expression of CRY1 mRNA (PMID 34911549)
- [Air Pollutants results in increased abundance of Particulate Matter] which results in decreased expression of CRY1 mRNA (PMID 32780721)
- [Air Pollutants results in increased abundance of Particulate Matter] which results in increased expression of CRY1 mRNA (PMID 33241196)
- [Air Pollutants results in increased abundance of Soot] which results in increased expression of CRY1 mRNA (PMID 34911549)
- [Air Pollutants results in increased abundance of Particulate Matter] which affects the expression of CRY2 mRNA (PMID 33241196)
- [Air Pollutants results in increased abundance of Particulate Matter] which results in increased expression of CRY2 mRNA (PMID 32579111)
- [Air Pollutants results in increased abundance of Particulate Matter] which results in increased expression of CRYAB mRNA (PMID 34356074)
- [Air Pollutants results in increased abundance of Ozone] which results in decreased expression of CRYGC mRNA (PMID 27106289)
- [Air Pollutants results in increased abundance of Particulate Matter] which results in increased expression of CRYGF mRNA (PMID 29883952)
- [Air Pollutants results in increased abundance of [Ozone co-treated with Soot]] which results in decreased expression of CRYM mRNA (PMID 34911549)
- [Air Pollutants results in increased abundance of Ozone] which results in decreased expression of CRYM mRNA (PMID 34911549)
- [Air Pollutants results in increased abundance of Particulate Matter] which results in increased expression of CRYZ mRNA (PMID 32579111)
- [Air Pollutants results in increased abundance of [Ozone co-treated with Soot]] which results in increased expression of CRYZL2 mRNA (PMID 34911549)
- [Air Pollutants results in increased abundance of Ozone] which results in decreased expression of CSDC2 mRNA (PMID 34911549)
- [Air Pollutants results in increased abundance of Particulate Matter] which results in increased expression of CSDC2 mRNA (PMID 29883952)
- [Air Pollutants results in increased abundance of [Ozone co-treated with Soot]] which results in increased expression of CSE1L mRNA (PMID 34911549)
- [Air Pollutants results in increased abundance of Ozone] which results in increased expression of CSE1L mRNA (PMID 34911549)
- [Air Pollutants results in increased abundance of Particulate Matter] which results in increased expression of CSF1 mRNA (PMID 34356074, 36008994)
- [Air Pollutants results in increased abundance of [Ozone co-treated with Soot]] which results in decreased expression of CSF1R mRNA (PMID 34911549)
- [Air Pollutants results in increased abundance of Particulate Matter] which results in increased expression of CSF2 mRNA (PMID 29883952, 36008994)
- [Air Pollutants results in increased abundance of [Ozone co-treated with Soot]] which results in increased expression of CSF2RA mRNA (PMID 34911549)
- [Air Pollutants results in increased abundance of Ozone] which results in increased expression of CSF2RA mRNA (PMID 34911549)
- [Air Pollutants results in increased abundance of [Ozone co-treated with Soot]] which results in increased expression of CSF2RB mRNA (PMID 34911549)
- [Air Pollutants results in increased abundance of Ozone] which results in increased expression of CSF2RB mRNA (PMID 34911549)
- [Air Pollutants results in increased abundance of Soot] which results in increased expression of CSF2RB mRNA (PMID 34911549)
- [Air Pollutants results in increased abundance of Ozone] which results in increased expression of CSF2RB2 mRNA (PMID 34911549)
- [[Air Pollutants results in increased abundance of Ozone] which co-treated with Ovalbumin] results in increased expression of CSF3 mRNA (PMID 24188200)
- [Air Pollutants results in increased abundance of Ozone] which results in increased expression of CSF3 mRNA (PMID 24381131)
- [Air Pollutants results in increased abundance of Ozone] which results in increased expression of CSF3 protein (PMID 24823369)
- [Air Pollutants results in increased abundance of Particulate Matter] which results in increased expression of CSF3 mRNA (PMID 36008994)
- [[Air Pollutants results in increased abundance of Particulate Matter] which results in increased susceptibility to Lipopolysaccharides] which results in increased secretion of CSF3 protein (PMID 37062408)
- IL17A protein promotes the reaction [[Air Pollutants results in increased abundance of Ozone] which results in increased expression of CSF3 protein] (PMID 24823369)
- IL6 promotes the reaction [[Air Pollutants results in increased abundance of Ozone] which results in increased expression of CSF3 mRNA] (PMID 24381131)
- TNFRSF1B promotes the reaction [[Air Pollutants results in increased abundance of Ozone] which results in increased expression of CSF3 protein] (PMID 24823369)
- [Air Pollutants results in increased abundance of [Ozone co-treated with Soot]] which results in decreased expression of CSF3R mRNA (PMID 34911549)
- [[Air Pollutants results in increased abundance of Particulate Matter] which co-treated with Ovalbumin] results in increased expression of CSF3R mRNA (PMID 32846909)
- [Air Pollutants results in increased abundance of Soot] which results in increased expression of CSF3R mRNA (PMID 34911549)
- [Air Pollutants results in increased abundance of [Ozone co-treated with Soot]] which results in decreased expression of CSGALNACT1 mRNA (PMID 34911549)
- [Air Pollutants results in increased abundance of [Ozone co-treated with Soot]] which results in decreased expression of CSK mRNA (PMID 34911549)
- [Air Pollutants results in increased abundance of Particulate Matter] which results in increased expression of CSNK1D mRNA (PMID 29883952, 32579111)
- [Air Pollutants results in increased abundance of [Ozone co-treated with Soot]] which results in increased expression of CSNK2A2 mRNA (PMID 34911549)
- [Air Pollutants results in increased abundance of Particulate Matter] which results in increased expression of CSPG4 mRNA (PMID 32579111)
- [Air Pollutants results in increased abundance of [Ozone co-treated with Soot]] which results in decreased expression of CSPG4B mRNA (PMID 34911549)
- [Air Pollutants results in increased abundance of Particulate Matter] which results in increased expression of CSPRS mRNA (PMID 36008994)
- [Air Pollutants results in increased abundance of [Ozone co-treated with Soot]] which results in decreased expression of CSRNP1 mRNA (PMID 34911549)
- [Air Pollutants results in increased abundance of Ozone] which results in decreased expression of CSRNP1 mRNA (PMID 34911549)
- [Air Pollutants results in increased abundance of Particulate Matter] which results in increased expression of CSRNP1 mRNA (PMID 36008994)
- [Air Pollutants results in increased abundance of Particulate Matter] which results in increased expression of CSRNP2 mRNA (PMID 32579111)
- [Air Pollutants results in increased abundance of [Ozone co-treated with Soot]] which results in decreased expression of CSRP1 mRNA (PMID 34911549)
- [Air Pollutants results in increased abundance of Ozone] which results in decreased expression of CSRP3 mRNA (PMID 34911549)
- [Air Pollutants results in increased abundance of [Ozone co-treated with Soot]] which results in decreased expression of CST7 mRNA (PMID 34911549)
- [Air Pollutants results in increased abundance of [Ozone co-treated with Soot]] which results in decreased expression of CST8 mRNA (PMID 34911549)
- [Air Pollutants results in increased abundance of Ozone] which results in decreased expression of CST8 mRNA (PMID 34911549)
- [[Air Pollutants results in increased abundance of Particulate Matter] which co-treated with Ovalbumin] results in increased expression of CSTA3 mRNA (PMID 32846909)
- [Air Pollutants results in increased abundance of [Ozone co-treated with Soot]] which results in increased expression of CSTB mRNA (PMID 34911549)
- [Air Pollutants results in increased abundance of Ozone] which results in increased expression of CSTB mRNA (PMID 34911549)
- [Air Pollutants results in increased abundance of [Ozone co-treated with Soot]] which results in decreased expression of CSTDC2 mRNA (PMID 34911549)
- [Air Pollutants results in increased abundance of Soot] which results in increased expression of CSTDC4 mRNA (PMID 34911549)
- [[Air Pollutants results in increased abundance of Particulate Matter] which co-treated with Ovalbumin] results in increased expression of CSTDC5 mRNA (PMID 32846909)
- [Air Pollutants results in increased abundance of Particulate Matter] which results in increased expression of CSTDC5 mRNA (PMID 32846909)
- [[Air Pollutants results in increased abundance of Particulate Matter] which co-treated with Ovalbumin] results in increased expression of CSTDC6 mRNA (PMID 32846909)
- [Air Pollutants results in increased abundance of Ozone] which results in increased expression of CTBS mRNA (PMID 27106289)
- [Air Pollutants results in increased abundance of Ozone] which results in decreased expression of CTH mRNA (PMID 25010831)
- [Air Pollutants results in increased abundance of Ozone] which results in decreased expression of CTH protein (PMID 25010831)
- [Air Pollutants results in increased abundance of Particulate Matter] which results in increased expression of CTH mRNA (PMID 36008994)
- sodium bisulfide inhibits the reaction [[Air Pollutants results in increased abundance of Ozone] which results in decreased expression of CTH mRNA] (PMID 25010831)
- sodium bisulfide inhibits the reaction [[Air Pollutants results in increased abundance of Ozone] which results in decreased expression of CTH protein] (PMID 25010831)
- [Air Pollutants results in increased abundance of Particulate Matter] which results in decreased expression of CTHRC1 mRNA (PMID 29883952)
- [Air Pollutants results in increased abundance of [Ozone co-treated with Soot]] which results in decreased expression of CTLA2A mRNA (PMID 34911549)
- [Air Pollutants results in increased abundance of [Ozone co-treated with Soot]] which results in decreased expression of CTLA2B mRNA (PMID 34911549)
- [Air Pollutants results in increased abundance of Ozone] which results in decreased expression of CTLA2B mRNA (PMID 34911549)
- [Air Pollutants results in increased abundance of Ozone] which results in decreased expression of CTNNA2 mRNA (PMID 27106289)
- [Air Pollutants results in increased abundance of [Ozone co-treated with Soot]] which results in increased expression of CTPS1 mRNA (PMID 34911549)
- [Air Pollutants results in increased abundance of Ozone] which results in increased expression of CTPS1 mRNA (PMID 34911549)
- [Air Pollutants results in increased abundance of Ozone] which results in increased expression of CTSC mRNA (PMID 34911549)
- [Air Pollutants results in increased abundance of Particulate Matter] which results in increased expression of CTSC mRNA (PMID 29883952, 32579111)
- [Air Pollutants results in increased abundance of [Ozone co-treated with Soot]] which results in increased expression of CTSD mRNA (PMID 34911549)
- [Air Pollutants results in increased abundance of Ozone] which results in increased expression of CTSD mRNA (PMID 34911549)
- [Air Pollutants results in increased abundance of Soot] which results in increased expression of CTSD mRNA (PMID 34911549)
- [Air Pollutants results in increased abundance of [Ozone co-treated with Soot]] which results in increased expression of CTSE mRNA (PMID 34911549)
- [Air Pollutants results in increased abundance of Ozone] which results in increased expression of CTSE mRNA (PMID 34911549)
- [Air Pollutants results in increased abundance of Soot] which results in increased expression of CTSE mRNA (PMID 34911549)
- [Air Pollutants results in increased abundance of [Ozone co-treated with Soot]] which results in decreased expression of CTSF mRNA (PMID 34911549)
- [Air Pollutants results in increased abundance of Particulate Matter] which results in decreased expression of CTSF mRNA (PMID 34356074)
- [Air Pollutants results in increased abundance of [Ozone co-treated with Soot]] which results in increased expression of CTSH mRNA (PMID 34911549)
- [Air Pollutants results in increased abundance of [Ozone co-treated with Soot]] which results in increased expression of CTSK mRNA (PMID 34911549)
- [Air Pollutants results in increased abundance of Ozone] which results in increased expression of CTSK mRNA (PMID 34911549)
- [Air Pollutants results in increased abundance of Particulate Matter] which results in increased expression of CTSK protein (PMID 37792558)
- [Air Pollutants results in increased abundance of Soot] which results in increased expression of CTSK mRNA (PMID 34911549)
- [Air Pollutants results in increased abundance of Particulate Matter] which results in increased expression of CTSO mRNA (PMID 32579111)
- [Air Pollutants results in increased abundance of [Ozone co-treated with Soot]] which affects the expression of CTSS mRNA (PMID 34911549)
